EGF (Homo sapiens): relations recorded in NCI Pathway Interaction Database
These relations were computed from reaction records, so a cited paper may support only one of the underlying steps.

EGF catalyses a step that follows the step catalysed by SGMS1 [PMID 1313189, 7523573, 10200443, 10395296, 11031259, 11777929 and 6 more].
EGF catalyses a step that precedes the step catalysed by SGMS1 [PMID 1313189, 7523573, 10200443, 10395296, 11031259, 11777929 and 6 more]; UGCG [PMID 1313189, 7523573, 10200443, 10395296, 11031259, 11777929 and 6 more].